Reaction: Cucurbitacin D + Acetyl-CoA <=> Cucurbitacin B + CoA
KEGG reaction R12840

## Equation
Cucurbitacin D + Acetyl-CoA <=> Cucurbitacin B + CoA

## Compounds
* CoA (C00010, C21H36N7O16P3S)
* Acetyl-CoA (C00024, C23H38N7O17P3S)
* Cucurbitacin B (C08794, C32H46O8)
* Cucurbitacin D (C08796, C30H44O7)

## Substrate-product pairs
* Cucurbitacin B / Cucurbitacin D (RC03562)

## Pathways
* Biosynthesis of various alkaloids (map00996)
* Biosynthesis of secondary metabolites (map01110)

## Enzymes
* (EC 2.3.1.-)

## Orthologs
* cucurbitacin acetyltransferase (ACT, K25491)

## Comment
* cucurbitacin D acetyltransferase
